germacradienol/geosmin synthase
KEGG ortholog K10187
Symbol: cyc2
EC: 4.2.3.22, 4.2.3.75, 4.1.99.16

Reactions catalysed
* trans,trans-Farnesyl diphosphate + H2O <=> (1E,4S,5E,7R)-Germacra-1(10),5-dien-11-ol + Diphosphate (R07647)
* trans,trans-Farnesyl diphosphate <=> (-)-Germacrene D + Diphosphate (R07648)
* trans,trans-Farnesyl diphosphate + 2 H2O <=> Geosmin + Diphosphate + Acetone (R08543)
* (1E,4S,5E,7R)-Germacra-1(10),5-dien-11-ol + H2O <=> Geosmin + Acetone (R09487)

Pathways
* Sesquiterpenoid and triterpenoid biosynthesis (map00909)
* Metabolic pathways (map01100)
* Biosynthesis of secondary metabolites (map01110)

Functional classification
* Enzymes > 4. Lyases > 4.1  Carbon-carbon lyases > 4.1.99  Other carbon-carbon lyases > 4.1.99.16  geosmin synthase
* Enzymes > 4. Lyases > 4.2  Carbon-oxygen lyases > 4.2.3  Acting on phosphates > 4.2.3.22  germacradienol synthase
* Enzymes > 4. Lyases > 4.2  Carbon-oxygen lyases > 4.2.3  Acting on phosphates > 4.2.3.75  (-)-germacrene D synthase

Cross-references
* GO: 0034004 0052577

References
* Gust B et al. PCR-targeted Streptomyces gene replacement identifies a protein domain needed for biosynthesis of the sesquiterpene soil odor geosmin. Proc Natl Acad Sci U S A 100:1541-6 (2003) doi:10.1073/pnas.0337542100
